MNXR130979: 17beta-estradiol 17-dehydrogenase

Reaction: prostaglandin D2 (MNXM1105793) + NADPH (MNXM738702) = 9alpha,11alpha-Prostaglandin F2 (MNXM164402) + NADP(+) (MNXM5)
Not balanced or not checked.
EC numbers: 1.1.1.62 (17beta-estradiol 17-dehydrogenase)

The same reaction in each source database:
- SABIO-RK 11986: NADP+ + 9alpha,11alpha-Prostaglandin F2 = H+ + NADPH + Prostaglandin D2
